Organism: Mus musculus

Ligands in cell-cell communication lists:
- Fasl: listed by Yuzwa 2016
- Tnfsf14 (Tumor necrosis factor ligand superfamily member 14): listed by Yuzwa 2016
- Tnfsf15 (Tumor necrosis factor ligand superfamily member 15): listed by Yuzwa 2016

Receptor: TNFRSF6B